EC 4.2.1.78: (S)-norcoclaurine synthase (BRENDA) (part 2 of 2)
Reaction: 4-hydroxyphenylacetaldehyde + dopamine = (S)-norcoclaurine + H2O

Protein in Eschscholzia californica: studied in [Samanani 2001]
Reaction and mechanism in Eschscholzia californica: 4-hydroxyphenylacetaldehyde + dopamine = (S)-norcoclaurine + H2O (the reaction makes a six-membered ring by forming a bond between C-6 of the 3,4-dihydroxyphenyl group of the dopamine and C-1 of the aldehyde in the imine formed between the substrates, the product is the precursor of the benzylisoquinoline alkaloids in plants, the enzyme, formerly known as (S)-norleudanosoline synthase, will also catalyse the reaction of 4-(2-aminoethyl)benzene-1,2-diol + (di-3,4-hydroxyphenyl)acetaldehyde to form (S)-norlaudanosoline, but this alkaloid has not been found to occur in plants, cooperativity between substrate binding sites) [Samanani 2001]
Natural substrates and products in Eschscholzia californica: 4-(2-Aminoethyl)benzene-1,2-diol + 4-hydroxyphenylacetaldehyde => (S)-Norcoclaurine + H2O (first step of benzylisoquinoline alkaloid synthesis, enzyme might play a regulatory or rate-limiting role in controlling the rate of pathway flux) [Samanani 2001]
Substrates and products in Eschscholzia californica: 4-(2-Aminoethyl)benzene-1,2-diol + 4-hydroxyphenylacetaldehyde => (S)-Norcoclaurine + H2O (4-(2-aminoethyl)benzene-1,2-diol is dopmaine) [Samanani 2001]
KM in Eschscholzia californica: kinetics, sigmoidal saturation kinetics for dopamine, Hill coeffcient 2.19, cooperativity between the dopamine binding sites on each subunit [Samanani 2001]; 0.66 mM for 4-hydroxyphenylacetaldehyde (pH 7.0, 37°C, hyperbolic saturation kinetics) [Samanani 2001]
Source tissue in Eschscholzia californica: cell suspension culture [Samanani 2001]
pH optimum in Eschscholzia californica: 6.5-7 [Samanani 2001]
Temperature optimum in Eschscholzia californica: 45-55 °C [Samanani 2001]
Names used in Eschscholzia californica: NCS [Samanani 2001]; norcoclaurine synthase [Samanani 2001]

Protein in Corydalis chinensis: studied in [Li 2016]
Natural substrates and products in Corydalis chinensis: 4-hydroxyphenylacetaldehyde + dopamine -> (S)-norcoclaurine + H2O (the enzyme catalyzes the enantioselective Pictet-Spengler condensation of dopamine and 4-hydroxyphenylacetaldehyde as a step in benzylisoquinoline alkaloid biosynthesis) [Li 2016]
Substrates and products in Corydalis chinensis: 4-hydroxyphenylacetaldehyde + dopamine -> (S)-norcoclaurine + H2O [Li 2016]
KM in Corydalis chinensis: 0.502 mM for dopamine (pH 7.3, 37°C) [Li 2016]; 1.829 mM for 4-hydroxyphenylacetaldehyde (pH 7.3, 37°C) [Li 2016]
kcat in Corydalis chinensis: 5.3 s-1 for 4-hydroxyphenylacetaldehyde (pH 7.3, 37°C) [Li 2016]; 5.8 s-1 for dopamine (pH 7.3, 37°C) [Li 2016]
Function in Corydalis chinensis: metabolism (the enzyme catalyzes the enantioselective Pictet-Spengler condensation of dopamine and 4-hydroxyphenylacetaldehyde as a step in benzylisoquinoline alkaloid biosynthesis) [Li 2016]
Cloning in Corydalis chinensis: expression in Escherichia coli and in Saccharomyces cereviseae [Li 2016]
Names used in Corydalis chinensis: CCHNCS2 [Li 2016]

Protein in Nandina domestica: studied in [Li 2016]
Natural substrates and products in Nandina domestica: 4-hydroxyphenylacetaldehyde + dopamine -> (S)-norcoclaurine + H2O (the enzyme catalyzes the enantioselective Pictet-Spengler condensation of dopamine and 4-hydroxyphenylacetaldehyde as a step in benzylisoquinoline alkaloid biosynthesis) [Li 2016]
Substrates and products in Nandina domestica: 4-hydroxyphenylacetaldehyde + dopamine -> (S)-norcoclaurine + H2O [Li 2016]
KM in Nandina domestica: 0.347 mM for dopamine (pH 7.3, 37°C) [Li 2016]; 0.48 mM for 4-hydroxyphenylacetaldehyde (pH 7.3, 37°C) [Li 2016]
kcat in Nandina domestica: 1.7 s-1 for 4-hydroxyphenylacetaldehyde (pH 7.3, 37°C) [Li 2016]; 2.4 s-1 for dopamine (pH 7.3, 37°C) [Li 2016]
Function in Nandina domestica: metabolism (the enzyme catalyzes the enantioselective Pictet-Spengler condensation of dopamine and 4-hydroxyphenylacetaldehyde as a step in benzylisoquinoline alkaloid biosynthesis) [Li 2016]
Cloning in Nandina domestica: expression in Escherichia coli and in Saccharomyces cereviseae [Li 2016]
Names used in Nandina domestica: NDONCS3 [Li 2016]

Protein in Argemone mexicana: D2SMN1, D2SMN3 [Lechner 2018]
Natural substrates and products in Argemone mexicana: 4-hydroxyphenylacetaldehyde + dopamine -> (S)-norcoclaurine + H2O (the enzyme is involved in the biosynthesis of benzylisoquinoline) [Lechner 2018]
Substrates and products in Argemone mexicana: 4-hydroxyphenylacetaldehyde + dopamine -> (S)-norcoclaurine + H2O [Lechner 2018]
Function in Argemone mexicana: metabolism (the enzyme is involved in the biosynthesis of benzylisoquinoline) [Lechner 2018]
Cloning in Argemone mexicana: expression in Escherichia coli BL21 (DE3) [Lechner 2018]
Application in Argemone mexicana: synthesis (the enzyme is a highly suitable catalyst for the Pictet-Spengler reaction) [Lechner 2018]
Names used in Argemone mexicana: AmNCS1 [Lechner 2018]; AmNCS2 [Lechner 2018]

Protein in Corydalis saxicola: F5C449 [Lechner 2018]
Natural substrates and products in Corydalis saxicola: 4-hydroxyphenylacetaldehyde + dopamine -> (S)-norcoclaurine + H2O (the enzyme is involved in the biosynthesis of benzylisoquinoline) [Lechner 2018]
Substrates and products in Corydalis saxicola: 4-hydroxyphenylacetaldehyde + dopamine -> (S)-norcoclaurine + H2O [Lechner 2018]
Function in Corydalis saxicola: metabolism (the enzyme is involved in the biosynthesis of benzylisoquinoline) [Lechner 2018]
Cloning in Corydalis saxicola: expression in Escherichia coli BL21 (DE3) [Lechner 2018]
Application in Corydalis saxicola: synthesis (the enzyme is a highly suitable catalyst for the Pictet-Spengler reaction) [Lechner 2018]
Names used in Corydalis saxicola: CsNCS [Lechner 2018]

Protein in Papaver bracteatum: C3SBT7 [Lechner 2018]
Natural substrates and products in Papaver bracteatum: 4-hydroxyphenylacetaldehyde + dopamine -> (S)-norcoclaurine + H2O (the enzyme is involved in the biosynthesis of benzylisoquinoline) [Lechner 2018]
Substrates and products in Papaver bracteatum: 4-hydroxyphenylacetaldehyde + dopamine -> (S)-norcoclaurine + H2O [Lechner 2018]
Function in Papaver bracteatum: metabolism (the enzyme is involved in the biosynthetic of benzylisoquinoline) [Lechner 2018]
Cloning in Papaver bracteatum: expression in Escherichia coli BL21 (DE3). Under certain conditions lyophilized whole Escherichia coli cells containing the overexpressed enzyme turn out to a suitable catalysts [Lechner 2018]
Application in Papaver bracteatum: synthesis (the enzyme is a highly suitable catalyst for the Pictet-Spengler reaction. The enzyme is successfully immobilized on various carriers whereby EziG3 proves to be the best suited for biotransformations) [Lechner 2018]
Names used in Papaver bracteatum: PbNCS [Lechner 2018]

Protein in Arabidopsis thaliana: ecotype Col-0 [Zhang 2013]
Natural substrates and products in Arabidopsis thaliana: 4-hydroxyphenylacetaldehyde + dopamine -> (S)-norcoclaurine + H2O [Zhang 2013]
Cloning in Arabidopsis thaliana: expressed in Escherichia coli BL21(DE3) cells [Zhang 2013]
Purification in Arabidopsis thaliana: Ni-NTA affinity column chromatography [Zhang 2013]
Names used in Arabidopsis thaliana: (S)-norcoclaurine synthase [Zhang 2013]; NCS [Zhang 2013]

Protein in Annona macroprophyllata: studied in [De la Cruz-Chacon 2013]
Natural substrates and products in Annona macroprophyllata: 4-hydroxyphenylacetaldehyde + dopamine -> (S)-norcoclaurine + H2O [De la Cruz-Chacon 2013]
Source tissue in Annona macroprophyllata: root [De la Cruz-Chacon 2013]; stem [De la Cruz-Chacon 2013]
Names used in Annona macroprophyllata: NCS [De la Cruz-Chacon 2013]

Protein in Berberis regeliana / Capnoides sempervirens / Eschscholzia pulchella / Fumaria officinalis / Glaucium rubrum / Lamprocapnos spectabilis / Meconopsis cambrica / Ranunculus flammula / Thalictrum minus / Thalictrum tuberosum: studied in [Rueffer 1981]
Natural substrates and products in Berberis regeliana / Capnoides sempervirens / Eschscholzia pulchella / Fumaria officinalis / Glaucium rubrum / Lamprocapnos spectabilis / Meconopsis cambrica / Ranunculus flammula / Thalictrum minus / Thalictrum tuberosum: 4-(2-Aminoethyl)benzene-1,2-diol + 4-hydroxyphenylacetaldehyde -> ? (initial reaction in isoquinoline biosynthesis) [Rueffer 1981]
Substrates and products in Berberis regeliana / Capnoides sempervirens / Eschscholzia pulchella / Fumaria officinalis / Glaucium rubrum / Lamprocapnos spectabilis / Meconopsis cambrica / Ranunculus flammula / Thalictrum minus / Thalictrum tuberosum: 4-(2-aminoethyl)benzene-1,2-diol + 3,4-dihydroxyphenylacetaldehyde -> (S)-norlaudanosoline + H2O [Rueffer 1981]
Source tissue in Berberis regeliana / Capnoides sempervirens / Eschscholzia pulchella / Fumaria officinalis / Glaucium rubrum / Lamprocapnos spectabilis / Meconopsis cambrica / Ranunculus flammula / Thalictrum minus / Thalictrum tuberosum: cell culture [Rueffer 1981]

Protein in Hypericum perforatum: studied in [Michalska 2010]
Names used in Hypericum perforatum: NCS [Michalska 2010]; S-norcoclaurine synthase [Michalska 2010]

Protein in Nelumbo nucifera: Gaertn. [Vimolmangkang 2016]
Function in Nelumbo nucifera: evolution (evolutionary origin of the NCSI gene subfamily encoding norcoclaurine synthase) [Vimolmangkang 2016]; metabolism (the enzyme is involved in biosynthesis of benzylisoquinoline alkaloids) [Vimolmangkang 2016]

Protein in no activity in Catharanthus roseus / no activity in Nicotiana tabacum: studied in [Samanani 2001]

References:
[Rueffer 1981] Rueffer, M.; El-Shagi, H.; Nagakura, N.; Zenk, M.H. (S)-Norlaudanosoline synthase: the first enzyme in the benzylisoquinoline biosynthetic pathway (1981), FEBS Lett., 129, 5-9.
[Samanani 2001] Samanani, N.; Facchini, P.J. Isolation and partial characterization of norcoclaurine synthase, the first committed step in benzylisoquinoline alkaloid biosynthesis, from opium poppy (2001), Planta, 213, 898-906.
[Michalska 2010] Michalska, K.; Fernandes, H.; Sikorski, M.; Jaskolski, M. Crystal structure of Hyp-1, a St. Johns wort protein implicated in the biosynthesis of hypericin (2010), J. Struct. Biol., 169, 161-171.
[De la Cruz-Chacon 2013] De la Cruz-Chacon, I.; Gonalez-Esquinca, A. Activities of enzymes catalyzing benzylisoquinoline alkaloid biosynthesis in Annona diversifolia saff. during early development (2013), Russ. J. Plant Physiol., 60, 791-799.
[Zhang 2013] Zhang, X.; Ma, L.; Tian, Y.; Zhang, G.; Luo, Y. Molecular cloning and heterologous expression of putative (S)-norcoclaurine synthases from Arabidopsis thaliana (2013), Chin. J. Appl. Environ. Biol., 19, 61-68.
[Lechner 2018] Lechner, H.; Soriano, P.; Poschner, R.; Hailes, H.C.; Ward, J.M.; Kroutil, W. Library of norcoclaurine synthases and their immobilization for biocatalytic transformations (2018), Biotechnol. J., 13, e1700542 .
[Vimolmangkang 2016] Vimolmangkang, S.; Deng, X.; Owiti, A.; Meelaph, T.; Ogutu, C.; Han, Y. Evolutionary origin of the NCSI gene subfamily encoding norcoclaurine synthase is associated with the biosynthesis of benzylisoquinoline alkaloids in plants (2016), Sci. Rep., 6, 26323 .
[Li 2016] Li, J.; Lee, E.J.; Chang, L.; Facchini, P.J. Genes encoding norcoclaurine synthase occur as tandem fusions in the Papaveraceae (2016), Sci. Rep., 6, 39256 .